# Alprostadil (JP19/USP/INN)
KEGG drug D00180
Also called: Prostin VR pediatric (TN); Caverject (TN); Edex (TN); Muse (TN)

Properties
Formula: C20H34O5
Exact mass: 354.2406
Mol weight: 354.48

Efficacy
Vasodilator, Prostaglandin E1 receptor agonist

Diseases
Pulmonary atresia
Tricuspid atresia
Tetralogy of Fallot

Targets
PTGER1

Pathways of the targets
Calcium signaling pathway (hsa04020)
Neuroactive ligand-receptor interaction (hsa04080)

Class
Hormonal agent
DG01961  Prostaglandin derivative
DG01611  Prostaglandin E1 derivative

Classification
Anatomical Therapeutic Chemical (ATC) classification > C CARDIOVASCULAR SYSTEM > C01 CARDIAC THERAPY > C01E OTHER CARDIAC PREPARATIONS > C01EA Prostaglandins > C01EA01 Alprostadil
Anatomical Therapeutic Chemical (ATC) classification > G GENITO URINARY SYSTEM AND SEX HORMONES > G04 UROLOGICALS > G04B UROLOGICALS > G04BE Drugs used in erectile dysfunction > G04BE01 Alprostadil
USP drug classification > Hormonal Agents, Stimulant/Replacement/Modifying (Prostaglandins) > Alprostadil
USP drug classification > Sexual Disorder Agents > Sexual Disorder Agents (Male) > Alprostadil
Therapeutic category of drugs in Japan > 2  Agents affecting individual organs > 21  Cardiovascular agents > 219  Miscellaneous > 2190  Miscellaneous
Drug groups > Hormonal agent > DG01961  Prostaglandin derivative > DG01611  Prostaglandin E1 derivative > DG00239  Alprostadil
Target-based classification of drugs > G Protein-coupled receptors > Rhodopsin family > Prostaglandin > PTGER1
Drugs listed in the Japanese Pharmacopoeia > Chemicals

Comment
Prostaglandin derivative
Treatment of erectile dysfunction
Same as: C04741
Therapeutic category: 2190
ATC code: C01EA01 G04BE01
Chemical structure group: DG00239
Product (DG00239): D00180<JP/US> D02705<JP>

Cross-references
CAS: 745-65-3
PubChem: 7847248
ChEBI: 15544
PDB-CCD: XPG[PDBj]
LigandBox: D00180
J-GLOBAL: J3.319G
